Pathway: glycerol degradation via glycerol kinase pathway
Organism: Burkholderia vietnamiensis (strain G4 / LMG 22486) (Burkholderia cepacia (strain R1808))

Class: Polyol metabolism

Sub-pathway: sn-glycerol 3-phosphate from glycerol
Step 1 of 1: Glycerol kinase, gene glpK (Bcep1808_2790), UniProt A4JHM8, EC 2.7.1.30
  glycerol + ATP = sn-glycerol 3-phosphate + ADP + H(+) [RHEA:21644]
  Regulation: Inhibited by fructose 1,6-bisphosphate (FBP).
  Evidence for the pathway: by sequence model
